# FAF1 (Fas associated factor 1)

Organism: Homo sapiens
Source: PhosphoSitePlus regulatory sites

Modified sites with a known effect (4):
- S289 phosphorylation: ITDVHMVsDSDGDDF | function: intracellular localization | process: cell cycle regulation | note: mediates the proteasome-dependent degradation of AurA; nuclear localization; induces G2/M arrest | PMID 12832043; 18790738; 27662363
- S291 phosphorylation: DVHMVSDsDGDDFED | function: intracellular localization | process: cell cycle regulation | note: mediates the proteasome-dependent degradation of AurA; nuclear localization; induces G2/M arrest | PMID 12832043; 18790738; 27662363
- S556 phosphorylation: EREAIRLsLEQALPP | function: protein degradation; molecular association, regulation; acetylation; ubiquitination; intracellular localization; phosphorylation | process: transcription, induced; signaling pathway regulation | protein binding: GCN5 (induced) | note: induces de-aggregation of itself and ubiquitination and aggregation of MAVS, TBK1 and IRF3 phosphorylation and dimerization | PMID 30472208
- S582 phosphorylation: KLRIRTPsGEFLERR | domain UBX | function: molecular association, regulation; intracellular localization | protein binding: TGFBR3 (disrupted); BTRC (disrupted); VCP (disrupted) | note: inhibits membrane localization | PMID 28443643

Protein type: Apoptosis; Nuclear receptor co-regulator
UniProt: Q9UNN5
